Sdad1 (MGI:MGI:2140779)
GO-CAM causal activity model. Organism: Mus musculus.

Annotated activities:
- Sdad1 acts causally upstream of or within cellular response to leukemia inhibitory factor [expression pattern: PMID 20439489]
- Sdad1 has no recorded molecular function [no data found: GO_REF:0000015]